6-hydroxymusizin-2-carbonyl-[acyl-carrier protein] hydrolase
KEGG reaction R13624

[Equation]
6-Hydroxymusizin-2-carbonyl-[acyl-carrier protein] + H2O <=> 6-Hydroxymusizin + CO2 + Acyl-carrier protein

[Enzymes]
6-hydroxymusizin-2-carbonyl-[acyl-carrier protein] thioesterase (EC 3.1.2.35)

[Comment]
two-step reaction (see R13622+R13623)
